MNXR192130: UDP-alpha-D-galactose:beta-D-glucosyl-(1<->1)-ceramide 4-beta-D-galactosyltransferase

Reaction: UDP + Lactosylceramide = UDP-alpha-D-galactose + Glucosylceramide
Not balanced or not checked.
Compounds:
- UDP (MNXM1102128; chebi:58223), C9H11N2O12P2, charge -3, SMILES O=C1C=CN([C@@H]2O[C@H](COP(=O)([O-])OP(=O)([O-])[O-])[C@@H](O)[C@H]2O)C(=O)N1
- Lactosylceramide (MNXM1108012; keggC:C01290), C31H56NO13*, charge 0, SMILES [*]C(=O)N[C@@H](CO[C@@H]1O[C@H](CO)[C@@H](O[C@@H]2O[C@H](CO)[C@H](O)[C@H](O)[C@H]2O)[C@H](O)[C@H]1O)[C@H](O)/C=C/CCCCCCCCCCCCC
- UDP-alpha-D-galactose (MNXM1104754; chebi:66914), C15H22N2O17P2, charge -2, SMILES O=C1C=CN([C@@H]2O[C@H](COP(=O)([O-])OP(=O)([O-])O[C@H]3O[C@H](CO)[C@H](O)[C@H](O)[C@H]3O)[C@@H](O)[C@H]2O)C(=O)N1
- Glucosylceramide (MNXM1371167; keggC:C01190), C25H46NO8*, charge 0, SMILES [*]C(=O)N[C@@H](CO[C@@H]1O[C@H](CO)[C@@H](O)[C@H](O)[C@H]1O)[C@H](O)/C=C/CCCCCCCCCCCCC
EC numbers: 2.4.1.274 (glucosylceramide beta-1,4-galactosyltransferase)

The same reaction in each source database:
- KEGG R03354 (UDP-alpha-D-galactose:beta-D-glucosyl-(1<->1)-ceramide 4-beta-D-galactosyltransferase): Glucosylceramide + UDP-alpha-D-galactose <=> Lactosylceramide + UDP
